Regulon: Gbem_0803 regulon
Species: Pelobacter carbinolicus str. DSM 2380
Database: RegPrecise 3
Regulator family: GntR/MocR
Regulator locus tag: Pcar_1599
Regulog: Gbem_0803 - Desulfuromonadales
Regulator type: Transcription factor
Size: 4 genes in 2 operons
Method: comparative genomics reconstruction; positions are relative to the first gene's start codon

Regulated operons:
- Gbem_0803. Site: CACAGTTT-(17)-AACAGTTA-(11)-ATCTGTTA at -135 (score 10.8). Genes: Gbem_0803 (Pcar_1599): Transcriptional regulator, GntR family.
- Pcar_1600-Pcar_1601-Pcar_3306. Site: AACAGTTG-(17)-AACAGATG-(11)-AACTGTTA at -148 (score 11.6). Genes: Pcar_1600: MoxR-like ATPases; Pcar_1601: Sll7028 protein; Pcar_3306: hypothetical protein.
